Pcsk4 (MGI:MGI:97514)
GO-CAM causal activity model. Organism: Mus musculus.

Annotated activities:
- Pcsk4 acts causally upstream of or within acrosome reaction [mutant phenotype: PMID 16371590]
- Pcsk4 acts causally upstream of or within sperm capacitation [mutant phenotype: PMID 16371590]
- Pcsk4 acts causally upstream of or within fertilization [mutant phenotype: PMID 16371590]
- Pcsk4 acts causally upstream of or within binding of sperm to zona pellucida [mutant phenotype: PMID 16371590]
Other statements:
- Pcsk4 (located in acrosomal membrane) [direct assay: PMID 16371590]